Pathway figure: FHL1 isoform KyoT2 and Notch signaling
Paper: Genes, proteins and complexes: the multifaceted nature of FHL family proteins in diverse tissues. Thiruchelvi Shathasivam, et al. J Cell Mol Med. 2010 Dec;14(12):2702-2720. PMC3822721, F3
Possible Homo sapiens genes, matched automatically to the figure's text: RING1, PIAS1, NOTCH4, NOTCH2, NOTCH1, NOTCH3

Caption: FHL1 isoform KyoT2 and Notch signaling. In mouse, the Notch signaling pathway is activated by proteolytic cleavage of the Notch receptor by γ-secretase-like protease, releasing the Notch intracellular domain (NIC). NIC translocates into the nucleus and transactivates RBP-J. KyoT2 can disrupt this interaction via its RBP-J binding domain and subsequently suppress transcription by displacing RBP-J from DNA and/or recruiting co-suppressors (i.e. RING1 and/or HPC2). Furthermore, sumoylation by PIAS1 antagonizes KyoT2’s repressor activity.
